Mechanisms of acupuncture for neuropathic pain based on somatosensory system
Potential mechanisms of acupuncture for neuropathic pain based on somatosensory system. Xin Ma, et al. Front Neurosci. 2022;16:940343. PMC9530146, F6

Acupuncture affects glial activation. EA down-regulated the neuronal chemokine CX3CL1 and prevented the p38 MAPK/ERK signaling pathway, leading to reduced release of TNF-α and IL-1β, BDNF, PGE2. Released IL-1β and TNF-α acts on spinal dorsal horn neurons to enhance the neuronal excitability and inflammatory response. PGE2 and BDNF bind to spinal cord neuronal EP2 and Trk B, respectively, inducing a change in their excitatory state and thus causing neuropathic pain. EA induced an increase in adenosine levels in the spinal cord, which in turn activated astrocyte A1Rs to produce an analgesic effect. Additionally, analgesic effect of acupuncture was mediated in part through inhibiting the activation of JNK and promoting the release of IL10 in astrocytes.

Candidate Homo sapiens genes, from OCR of the figure and alias matching: CX3CR1, BDNF, CX3CL1
Candidate Mus musculus genes, from OCR of the figure and alias matching: Cx3cr1, Bdnf, Cx3cl1
